Reaction: 1-5,8,11,14,17-eicosapentaenoyl-2-6,9,12-octadecatrienoyl-sn-glycerol-3-phosphate + choline = Phosphatidylcholine(20:5(5Z,8Z,11Z,14Z,17Z)/18:3(6Z,9Z,12Z)) + H2O
Not balanced or not checked.
Compounds:
- 1-5,8,11,14,17-eicosapentaenoyl-2-6,9,12-octadecatrienoyl-sn-glycerol-3-phosphate (MNXM1093579; biggM:pa205n3183n6)
- choline (MNXM90; chebi:15354), C5H14NO, charge 1, SMILES C[N+](C)(C)CCO
- Phosphatidylcholine(20:5(5Z,8Z,11Z,14Z,17Z)/18:3(6Z,9Z,12Z)) (MNXM1093801; biggM:pc205n3183n6)
- H2O (WATER; mnx:WATER), H2O, charge 0, SMILES [H]O[H]

The same reaction in each source database:
- BiGG: Choline C5H14NO + H+ + 1-5,8,11,14,17-eicosapentaenoyl-2-6,9,12-octadecatrienoyl-sn-glycerol-3-phosphate = H2O H2O + Phosphatidylcholine(20:5(5Z,8Z,11Z,14Z,17Z)/18:3(6Z,9Z,12Z))

Names: Phospholipase D (20:5(5Z,8Z,11Z,14Z,17Z)/18:3(6Z,9Z,12Z)) (phosphatidylcholine)

Source identifiers: BiGG PLDPC_EPA_GLNA_c
MetaNetX MNXR162107
